Epigenome association study for DNA methylation biomarkers in buccal and monocyte cells for female rheumatoid arthritis
Epigenome association study for DNA methylation biomarkers in buccal and monocyte cells for female rheumatoid arthritis. Gary Craig, et al. Sci Rep. 2021;11:23789. PMC8664902, F5

DMR associated genes from the current study were compared to genes associated with arthritis in the published literature using Pathway Studio software (Elsevier, Inc.). Those that were in common are depicted. (a) African American (AA) buccal cell RA DMR associated gene disease correlations. (b) Caucasian buccal DMR associated gene disease correlations.

Text mining of the figure suggests these Homo sapiens genes: ESRRB, FHIT, CASC15, ROS1, NFATC2, TCN2, PRKDC, GNE, CDH18, MST1, ADAR, SLIT3, ITSN1, ATG16L1, E2F2, OPHN1, CSMD1, PDE4D, RUNX3, NLRP6, CFL1, GNAO1, DNM1, KLRD1, RGS6, NOS2, SMARCA4, ZNF816, MSRA, ATRX, TUSC3, H19, ARID1B, STAT4, EBI3, TBX1, TANK, DEFA1, RELA, AR, GRIA4, WWOX, PRKN, TECR, BRD7, ATG7, NGF, RC3H1, TRAF2, PIGN, AREG, GSN, CREBBP, VWF, CLN3, MMP2, RAB11A, CNTN4, DLG2, CYP19A1, CYLD, TNC, ALG13, RAI1, SLC6A3, CUTA, GDAP1, KIF11, STK11, PHF1, MGLL, RPL10, CAMTA1, TGFBR3, LAMA4, CAMK4, MICAL3, PRKCE, PRKCZ, GRID2
